Pathway: pentose and glucuronate interconversion
Organism: Escherichia coli (strain 55989 / EAEC)

Class: Carbohydrate metabolism

Member: Altronate oxidoreductase, gene uxaB (EC55989_1654), UniProt B7L7M1, EC 1.1.1.58
  D-altronate + NAD(+) = keto-D-tagaturonate + NADH + H(+) [RHEA:17813]
  Evidence for the pathway: by sequence model
Member: Uronate isomerase, gene uxaC (EC55989_3506), UniProt B7LH20, EC 5.3.1.12
  D-glucuronate = D-fructuronate [RHEA:13049]
  aldehydo-D-galacturonate = keto-D-tagaturonate [RHEA:27702]
  Evidence for the pathway: by sequence model
Member: Mannonate dehydratase, gene uxuA (EC55989_4987), UniProt B7LDX2, EC 4.2.1.8
  D-mannonate = 2-dehydro-3-deoxy-D-gluconate + H2O [RHEA:20097]
  Cofactors: Fe(2+), Mn(2+)
  Function: Catalyzes the dehydration of D-mannonate.
  Evidence for the pathway: by sequence model
